Text mining of the figure suggests these Homo sapiens genes: KY, SNCA, LRRK2, CASP3, HTRA2, CASP9
Text mining of the figure suggests these Mus musculus genes: Ky, Snca, Lrrk2, Casp3, Htra2, Casp9, cx

Caption: Biological processes and genes implicated in the Parkinson's disease. Courtesy: Parkinson's disease pathway from KEGG database, retrieved on April 3, 2013.
Paper: A Network View on Parkinson's Disease. Sreedevi Chandrasekaran, et al. Comput Struct Biotechnol J. 2013;7:e201304004. PMC3962195, F1
Pathway figure: Biological processes and genes implicated in the Parkinson's disease
